Amaryllidacea alkaloids biosynthesis

Organisms with evidence: Galanthus elwesii, Narcissus aff. pseudonarcissus MK-2014, Nerine bowdenii
Source: PlantCyc 17.0

Identifier: PWY-7826
Pathway class: Alkaloid Biosynthesis
Linked pathways: 4-coumarate -> phenylpropanoid biosynthesis, initial reactions
Expected taxonomic range: Amaryllidaceae
References: PMID 26941773, 12875613, 27252378, 25061748

Summary:
General Background The Amaryllidaceae family consists of about 75 genera and 1100 species that are wide-spread in the tropics and warm temperate regions of the world. It includes ornamental plants such as Narcissus (daffodils) and Galanthus (snowdrops). Memebers of this family produce a group of unique alkaloids collectively known as Amaryllidaceae alkaloids. Since the first isolation of lycorine, more than 500 Amaryllidaceae alkaloids have been isolated. Galanthamine is the best known member of the family, having been used clinically for treatment of Alzheimer disease symptoms [PMID 12875613], but other members of this family have documented pharmacological activities, including antitumor, antiviral, antibacterial, antifungal, and antimalarial activities, making them promising pharmaceutical agents [PMID 24182986]. For example, hemanthamine, crinine, and lycorine have cancer fighting potential [PMID 15270564, 19788245, 24182986]. Continued development of Amaryllidaceae alkaloids for clinical and pharmaceutical applications requires the ability to produce them in a cost effective manner. However, the information about the genes and proteins involved in their biosynthesis is still rather limited. About This Pathway The biosynthesis of all Amaryllidacea alkaloids pass through the intermediate norbelladine, which is produced by the condensation of tyramine and 3,4-dihydroxybenzaldehyde (producing norcraugsodine), followed by imine reduction. 3,4-Dihydroxybenzaldehyde is hypothesized to originate from a branch of the phenylpropanoid pathway, as shown here, while tyramine is produced directly from L-tyrosine. Tyramine and 3,4-dihydroxybenzaldehyde may be condensed by the activity of an amine-aldehyde condensing enzyme such as EC 4.3.3.2, strictosidine synthase. However, it is also possible that the condensation occurs nonenzymatically, or in the active site of the enzyme that reduces norcraugsodine to norbelladine, which may be noroxomaritidine reductase. It has been shown that both tyramine and 3,4-dihydroxybenzaldehyde can bind to the active site of that enzyme [PMID 27252378]. The last common step for all Amaryllidacea alkaloids is the methylation of norbelladine to 4'-O-methylnorbelladine, which is carried out by EC-2.1.1.gc [PMID 25061748]. Next, the two aromatic rings of 4'-O-methylnorbelladine are condensed with each other in one of three ways. A para-para' condensation, catalyzed by EC-1.14.19.at, produces the two enantiomers of noroxomaritidine. A para-ortho' condensation (which was shown to be a minor activity of noroxomaritidine synthase) leads to formation of N-demethylnarwedine, and an ortho-para' condensation (catalyzed by an unknown enzyme) forms noroxopluviine [PMID 26941773]. A number of tailoring enzymes, consisting mostly of oxidoreductases and methyltransferases (most of which are still unknown) convert these three intermediates into the hundreds of Amaryllidacea alkaloids. A pathway leading from N-demethylnarwedine to galanthamine has been proposed based on isotope labeling experiments. A pathway leading to hemanthamine has also been proposed [PMID 25061748]. The last reaction in several of the branches is the formation of an oxide bridge from a methoxy and hydroxyl group. While the enzymes that catalyze this activity have not been described yet, they are believed to be members of the cytochrome P-450 family, based on similar enzymes that have been characterized (e.g. EC 1.14.21.1, (S)-stylopine synthase, EC 1.14.21.2, (S)-cheilanthifoline synthase, and EC 1.14.21.5, (S)-canadine synthase).

Reaction steps:
1. 4-coumarate + a reduced [NADPH-hemoprotein reductase] + dioxygen => trans-caffeate + H2O + an oxidized [NADPH-hemoprotein reductase] (EC 1.14.14.96; RXN-1103)
   enzyme: coumarate 3-hydroxylase [Arabidopsis thaliana], encoded by REF8 (AT2G40890); located in endoplasmic reticulum; evidence: PMID 11967091, 11967092, 11429408. Note: The enzyme activity towards substrate 4-coumarate is low. However, it very actively converts the shikimate and quinate esters of 4-coumarate.
2. trans-caffeate + coenzyme A + ATP => (E)-caffeoyl-CoA + AMP + pyrophosphate (EC 6.2.1.12; RXN-1126)
   enzyme: caffeate-CoA ligase [Solanum lycopersicum], gene not recorded. Note: An enzyme fraction was purified from Solanum lycopersicum tissues on DEAE celllose column as a single peak. This enzyme shows high activity towards p-coumaric and caffeic acids, and no activity with cinnamic acids, it is very similar to p-coumaric CoA ligase from potato tubers. This enzyme catalyzes the formation of CoA thioesters of hydrocinnamic acids, it is one of the key enzymes in the biosynthetic routes of the chlorogenates in tomato.
   enzyme: trans-caffeate--CoA ligase [Petroselinum crispum], encoded by 4CL2; evidence: PMID 921295, 3169018, 23644174. Note: There are two 4-coumarate:CoA ligase (4CL) isoenzymes in parsley (Petroselinum crispum, enoded by the 4CL1 and 4CL2 genes. The enzymes are specific for cinnamate and its ring-substituted derivatives. Similar activity has been observed with 4-coumarate and ferulate. The enzymes activity increases greatly upon irradiation of the cells. Near full-length cDNAs corresponding to the two genes have been sequenced and their primary structures were deduced. In order to purify the enzymes, RNA isolated from elicitor-treated cells was translated in vitro, and the products were immunoprecipitated with 4CL-specific antiserum and separated by two-dimensional polyacrylamide-gel electrophoresis. The two isoenzymes, which are nearly identical in their primary structures, are indistinguishable with regard to substrate specificity. The 4CL2 gene has been cloned and expressed in Escherichia coli for multiple projects aimed at the recombinant production of flavonoids [PMID 17468269, 23644174].
   enzyme: caffeate coenzyme A ligase [Arabidopsis thaliana], encoded by 4CL1 (AT1G51680), 4CL2 (AT3G21240); evidence: PMID 10417722. Note: 4-coumarate coenzyme A ligase is encoded by a gene family of three members, 4CL1, 4CL2 and 4CL3. The 4CL1, 4CL2 and 4CL3 proteins were expressed in E. coli where they were shown to have different substrate specificities. 4CL1 has higher substrate specificity for 4-coumarate and caffeate than ferulate. 4CL2 has higher specificity for caffeate than coumarate, and ferulate is not a substrate of 4CL2. 4CL3 has higher specificity for 4-coumarate than caffeate and ferulate. All three proteins are also able to convert cinnamate, albeit with low efficiency, and none would convert sinapate.
   enzyme: trans-caffeate:CoA ligase [Petunia x hybrida], encoded by CNL; located in peroxisome; evidence: PMID 22649270, 22771854. Note: CNL (CiNnamate:CoA Ligase),also known as AAE (Acyl Activating Enzyme), is believed to perform the first committed step in a benzenoid biosynthetic route in Petunia x hybrida [PMID 22771854, 22649270]. Recombinant His-tagged CNL affinity-purified from E.coli showed activity with 4-coumarate, trans-caffeate, and trans-cinnamate in vitro. But, it had the highest affinity for and highest catalytic activity with trans-cinnamate suggesting that this is the preferred endogenous substrate for this enzyme. CNL/AAE did not show any activity with ferulic acid, benzoic acid, or short, medium, or long-chain fatty acids. Its cinnamate:CoA ligase activity was further supported through experiments performed using a chemically refolded recombinant preparation of CNL derived from a cDNA that gives rise to a shorter protein. Several additional types of evidence support the identity of CNL/AAE as a trans-cinnamate:CoA ligase. First, changes in AAE transcripts levels seem to match those observed for other enzymes participating in the floral volatile benzenoid/phenylpropanoid biosynthetic pathway and CNL/AAE transcripts are similarly expressed at a notably higher level in petal limb tissue. Second, RNAi-based analyses reveal that knocking down CNL/AAE transcript levels compromise the ability of the plants to produce benzenoid compounds downstream of benzoyl-CoA such as phenylethylbenzoate and benzylbenzoate. Finally, CNL/AAE localizes to the peroxisome consistent with the localization of another enzyme in this pathway [PMID 22649270, 22771854, 19659733].
3. (E)-caffeoyl-CoA + H2O => 3,4-dihydroxybenzaldehyde + acetyl-CoA (EC 4.1.2.61; RXN-21005)
   no enzyme is linked to this step in the database
4. 3,4-dihydroxybenzaldehyde + tyramine => norcraugsodine + H2O + H+ (EC 4.3.3; RXN-18120)
   no enzyme is linked to this step in the database
5. norcraugsodine + a reduced two electron carrier => norbelladine + an oxidized electron carrier (EC 1.4.1; RXN-18121)
   enzyme: norcraugsodine reductase [Narcissus aff. pseudonarcissus MK-2014], gene not recorded (protein noroxomaritidine reductase); evidence: PMID 27252378. Note: The NR gene of Narcissus aff. pseudonarcissus MK-2014 was identified as an oxidoreductase that is co-expressed with the N4OMT1 gene in several plants known to produce galanthamine. The gene was cloned with an N-terminal poly-His tag and expressed in Escherichia coli, and the recombinant protein was purified. When incubated in the presence of NADPH, the enzyme was able to catalyze the reduction of the C-C double bond in noroxomaritidine, converting it to oxomaritinamine. The enzyme was specific for NADPH (no activity with NADH), and was only active on one of the two enantiomers of noroxomaritidine, although it is still unknown which one (for the time being, activities with both enantiomers are shown in MetaCyc, although one of them is incorect). The enzyme was also active on norcraugsodine, converting it to norbelladine, but with 400-fold lower activity, suggesting it may not be a native substrate. Since norcraugsodine can be formed spontaneously from tyramine and 3,4-dihydroxybenzaldehyde, it is possible that these compounds are the actual substrates. Assays showed that both compound can bind to the active site of the enzyme, but it is not obvious how both molecules would bind for the actual condensing reaction. X-ray crystal structres were obtained for the protein complexed with NADP+, NADP+ and tyramine, and NADP+ and piperonal (an analogue for the unstable 3,4-dihydroxybenzaldehyde). The enzyme was found to be a homotetramer, with each monomer adopting an alternating α/β structure formed by seven parallel β-sheets sandwiched between two layers of three α-helices that shape the NADPH-binding domain.
6. S-adenosyl-L-methionine + norbelladine => 4'-O-methylnorbelladine + S-adenosyl-L-homocysteine + H+ (EC 2.1.1.336; RXN-18122)
   enzyme: norbelladine O-methyltranferase [Narcissus aff. pseudonarcissus MK-2014], encoded by N4OMT1; evidence: PMID 14109227, 25061748. Note: EC-2.1.1.gc, catalyzes an important step in the biosynthesis of all Amaryllidaceae alkaloids. The enzyme was originally studied from Nerine bowdenii, from which it was partially purified. It was the first O-methyltransferase to be purified from any higher plant, and was found to require S-adenosyl-L-methionine (SAM) as the methyl donor. Many years later, a search of the daffodil transcriptome assembly for methyltransferase-encoding genes that co-express with galanthamine accumulation resulted in the identification of one such gene. Further analysis has revealed five unique clones with 96% identity to each other. Since this daffodil variety (Carlton) is known to have gone through a genome duplication event that resulted in a tetraploid, a high number of paralogs was expected. Only one of the clones, N4OMT1, was studied further. The gene was cloned with an N-terminal His tag and expressed in Escherichia coli, and the recombinant protein was purified. The enzyme was incubated with norbelladine and SAM, and HPLC and NMR analyses identified the product as 4'-O-methylnorbelladine. The enzyme was also active with N-methylnorbelladine and dopamine.
7. 4'-O-methylnorbelladine + dioxygen + a reduced [NADPH-hemoprotein reductase] => (4aS,10bR)-noroxomaritidine + H2O + an oxidized [NADPH-hemoprotein reductase] (EC 1.14.19.50; RXN-18142)
   enzyme: (10bR,4aS)-noroxomaritidine synthase [Narcissus aff. pseudonarcissus MK-2014], encoded by CYP96T1; evidence: PMID 26941773. Note: Since some cytochrome P-450 enzymes are known to catalyze C-C phenol coupling reactions (e.g. EC 1.14.21.4, salutaridine synthase), it was assumed that the enzyme catalyzing a similar reaction during Amaryllidacea alkaloids biosynthesis is also a cytochrome P-450. A search of the Narcissus transcriptome assembly for cytochrome P-450-encoding genes that co-express with the N4OMT1 gene resulted in the identification of 18 such genes. The genes were then used to search two transcriptome assemblies from Galanthus to identify close homologs. Only one candidate, CYP96T1, co-expressed with N4OMT1 in all assemblies and was thus investigated further. The gene was cloned by PCR and transfected into Spodoptera frugiperda Sf9 cells using a baculoviurus system. The cells were also transfected with a gne encoding EC 1.6.2.4, NADPH—hemoprotein reductase from Eschscholzia californica. When incubated with 4'-O-methylnorbelladine, the cells formed (10bR,4aS)-noroxomaritidine, (10bS,4aR)-noroxomaritidine, and a small amount (about 1% of the total products) of N-demethylnarwedine. The enzyme could accept the N-methylated substrate 4'-O, N-dimethylnorbelladine with somewhat lower efficiency, and the less similar compounds (R)-coclaurine and (S)-coclaurine with greatly reduced efficiency.
8. (4aS,10bR)-noroxomaritidine + a reduced two electron carrier => (-)-8-demethylmaritidine + an oxidized electron carrier (RXN-18133)
   no enzyme is linked to this step in the database
9. (-)-8-demethylmaritidine + dioxygen + a reduced [NADPH-hemoprotein reductase] => vittatine + H2O + an oxidized [NADPH-hemoprotein reductase] (EC 1.14.19; RXN-18136)
   no enzyme is linked to this step in the database
10. vittatine + dioxygen + a reduced [NADPH-hemoprotein reductase] => 11-hydroxyvittatine + H2O + an oxidized [NADPH-hemoprotein reductase] (EC 1.14.14; RXN-18140)
   enzyme: vittatine 11-monooxygenase [Nerine bowdenii], gene not recorded. Note: The conversion of vittatine to hemanthamine, which involves a hydroxylation and a methylation, has been demonstrated by radiolabeling studies. The order of hydroxylation and methylation in this conversion was inferred from the presence of the hydroxylated 11-hydroxyvittatine in Nerine bowdenii plants and the absence of (10bR,4aS)-buphanisine, which would be expected if methylation had occured first.
11. S-adenosyl-L-methionine + 11-hydroxyvittatine => S-adenosyl-L-homocysteine + hemanthamine + H+ (EC 2.1.1; RXN-18141)
   enzyme: 11-hydroxyvittatine O-methyltransferase [Nerine bowdenii], gene not recorded. Note: The conversion of vittatine to hemanthamine, which involves a hydroxylation and a methylation, has been demonstrated by radiolabeling studies. The order of hydroxylation and methylation in this conversion was inferred from the presence of the hydroxylated 11-hydroxyvittatine in Nerine bowdenii plants and the absence of (10bR,4aS)-buphanisine, which would be expected if methylation had occured first.
12. 4'-O-methylnorbelladine + dioxygen + a reduced [NADPH-hemoprotein reductase] => noroxopluviine + an oxidized [NADPH-hemoprotein reductase] + H2O (EC 1.14.19; RXN-18128)
   no enzyme is linked to this step in the database
   follows step 6
13. noroxopluviine + a reduced two electron carrier => (1S,15R,16S)-4-methoxy-9-azatetracyclo[7.6.1.02,7.012,16]hexadeca-2,4,6,12-tetraene-5,15-diol + an oxidized electron carrier (RXN-18135)
   no enzyme is linked to this step in the database
14. (1S,15R,16S)-4-methoxy-9-azatetracyclo[7.6.1.02,7.012,16]hexadeca-2,4,6,12-tetraene-5,15-diol + dioxygen + a reduced [NADPH-hemoprotein reductase] => caranine + H2O + an oxidized [NADPH-hemoprotein reductase] (EC 1.14.19; RXN-18153)
   no enzyme is linked to this step in the database
15. caranine + dioxygen + NADPH + H+ => lycorine + H2O + NADP+ (EC 1.14.13; RXN-18152)
   no enzyme is linked to this step in the database
16. 4'-O-methylnorbelladine + dioxygen + a reduced [NADPH-hemoprotein reductase] => (4aR,10bS)-noroxomaritidine + H2O + an oxidized [NADPH-hemoprotein reductase] (EC 1.14.19.50; RXN-18127)
   enzyme: (10bS,4aR)-noroxomaritidine synthase [Narcissus aff. pseudonarcissus MK-2014], encoded by CYP96T1; evidence: PMID 26941773. Note: Since some cytochrome P-450 enzymes are known to catalyze C-C phenol coupling reactions (e.g. EC 1.14.21.4, salutaridine synthase), it was assumed that the enzyme catalyzing a similar reaction during Amaryllidacea alkaloids biosynthesis is also a cytochrome P-450. A search of the Narcissus transcriptome assembly for cytochrome P-450-encoding genes that co-express with the N4OMT1 gene resulted in the identification of 18 such genes. The genes were then used to search two transcriptome assemblies from Galanthus to identify close homologs. Only one candidate, CYP96T1, co-expressed with N4OMT1 in all assemblies and was thus investigated further. The gene was cloned by PCR and transfected into Spodoptera frugiperda Sf9 cells using a baculoviurus system. The cells were also transfected with a gne encoding EC 1.6.2.4, NADPH—hemoprotein reductase from Eschscholzia californica. When incubated with 4'-O-methylnorbelladine, the cells formed (10bR,4aS)-noroxomaritidine, (10bS,4aR)-noroxomaritidine, and a small amount (about 1% of the total products) of N-demethylnarwedine. The enzyme could accept the N-methylated substrate 4'-O, N-dimethylnorbelladine with somewhat lower efficiency, and the less similar compounds (R)-coclaurine and (S)-coclaurine with greatly reduced efficiency.
   follows step 6
17. (4aR,10bS)-noroxomaritidine + a reduced two electron carrier => (10bS, 4aR)-normaritidine + an oxidized electron carrier (RXN-18137)
   no enzyme is linked to this step in the database
18. (10bS, 4aR)-normaritidine + dioxygen + a reduced [NADPH-hemoprotein reductase] => crinine + H2O + an oxidized [NADPH-hemoprotein reductase] (EC 1.14.19; RXN-18134)
   no enzyme is linked to this step in the database
19. (4aS,10bR)-noroxomaritidine + NADPH + H+ => (10bR,4aS)-oxomaritinamine + NADP+ (EC 1.3.1; RXN-18138)
   enzyme: noroxomaritidine reductase [Narcissus aff. pseudonarcissus MK-2014], gene not recorded; evidence: PMID 27252378. Note: The NR gene of Narcissus aff. pseudonarcissus MK-2014 was identified as an oxidoreductase that is co-expressed with the N4OMT1 gene in several plants known to produce galanthamine. The gene was cloned with an N-terminal poly-His tag and expressed in Escherichia coli, and the recombinant protein was purified. When incubated in the presence of NADPH, the enzyme was able to catalyze the reduction of the C-C double bond in noroxomaritidine, converting it to oxomaritinamine. The enzyme was specific for NADPH (no activity with NADH), and was only active on one of the two enantiomers of noroxomaritidine, although it is still unknown which one (for the time being, activities with both enantiomers are shown in MetaCyc, although one of them is incorect). The enzyme was also active on norcraugsodine, converting it to norbelladine, but with 400-fold lower activity, suggesting it may not be a native substrate. Since norcraugsodine can be formed spontaneously from tyramine and 3,4-dihydroxybenzaldehyde, it is possible that these compounds are the actual substrates. Assays showed that both compound can bind to the active site of the enzyme, but it is not obvious how both molecules would bind for the actual condensing reaction. X-ray crystal structres were obtained for the protein complexed with NADP+, NADP+ and tyramine, and NADP+ and piperonal (an analogue for the unstable 3,4-dihydroxybenzaldehyde). The enzyme was found to be a homotetramer, with each monomer adopting an alternating α/β structure formed by seven parallel β-sheets sandwiched between two layers of three α-helices that shape the NADPH-binding domain.
   follows step 7
20. (10bR,4aS)-oxomaritinamine + a reduced two electron carrier => maritinamine + an oxidized electron carrier (EC 1.1; RXN-18129)
   no enzyme is linked to this step in the database
21. (4aR,10bS)-noroxomaritidine + NADPH + H+ => (10bS,4aR)-oxomaritinamine + NADP+ (EC 1.3.1; RXN-18126)
   enzyme: noroxomaritidine reductase [Narcissus aff. pseudonarcissus MK-2014], gene not recorded; evidence: PMID 27252378. Note: The NR gene of Narcissus aff. pseudonarcissus MK-2014 was identified as an oxidoreductase that is co-expressed with the N4OMT1 gene in several plants known to produce galanthamine. The gene was cloned with an N-terminal poly-His tag and expressed in Escherichia coli, and the recombinant protein was purified. When incubated in the presence of NADPH, the enzyme was able to catalyze the reduction of the C-C double bond in noroxomaritidine, converting it to oxomaritinamine. The enzyme was specific for NADPH (no activity with NADH), and was only active on one of the two enantiomers of noroxomaritidine, although it is still unknown which one (for the time being, activities with both enantiomers are shown in MetaCyc, although one of them is incorect). The enzyme was also active on norcraugsodine, converting it to norbelladine, but with 400-fold lower activity, suggesting it may not be a native substrate. Since norcraugsodine can be formed spontaneously from tyramine and 3,4-dihydroxybenzaldehyde, it is possible that these compounds are the actual substrates. Assays showed that both compound can bind to the active site of the enzyme, but it is not obvious how both molecules would bind for the actual condensing reaction. X-ray crystal structres were obtained for the protein complexed with NADP+, NADP+ and tyramine, and NADP+ and piperonal (an analogue for the unstable 3,4-dihydroxybenzaldehyde). The enzyme was found to be a homotetramer, with each monomer adopting an alternating α/β structure formed by seven parallel β-sheets sandwiched between two layers of three α-helices that shape the NADPH-binding domain.
   follows step 16
22. (10bS,4aR)-oxomaritinamine + a reduced two electron carrier => elwesine + an oxidized electron carrier (EC 1.1; RXN-18132)
   no enzyme is linked to this step in the database
23. 4'-O-methylnorbelladine + dioxygen + a reduced [NADPH-hemoprotein reductase] => N-demethylnarwedine + H2O + an oxidized [NADPH-hemoprotein reductase] (EC 1.14.19; RXN-18123)
   enzyme: N-demethylnarwedine synthase [Narcissus aff. pseudonarcissus MK-2014], encoded by CYP96T1; evidence: PMID 26941773. Note: Since some cytochrome P-450 enzymes are known to catalyze C-C phenol coupling reactions (e.g. EC 1.14.21.4, salutaridine synthase), it was assumed that the enzyme catalyzing a similar reaction during Amaryllidacea alkaloids biosynthesis is also a cytochrome P-450. A search of the Narcissus transcriptome assembly for cytochrome P-450-encoding genes that co-express with the N4OMT1 gene resulted in the identification of 18 such genes. The genes were then used to search two transcriptome assemblies from Galanthus to identify close homologs. Only one candidate, CYP96T1, co-expressed with N4OMT1 in all assemblies and was thus investigated further. The gene was cloned by PCR and transfected into Spodoptera frugiperda Sf9 cells using a baculoviurus system. The cells were also transfected with a gne encoding EC 1.6.2.4, NADPH—hemoprotein reductase from Eschscholzia californica. When incubated with 4'-O-methylnorbelladine, the cells formed (10bR,4aS)-noroxomaritidine, (10bS,4aR)-noroxomaritidine, and a small amount (about 1% of the total products) of N-demethylnarwedine. The enzyme could accept the N-methylated substrate 4'-O, N-dimethylnorbelladine with somewhat lower efficiency, and the less similar compounds (R)-coclaurine and (S)-coclaurine with greatly reduced efficiency.
   follows step 6
24. N-demethylnarwedine + a reduced two electron carrier => N-demethylgalanthamine + an oxidized electron carrier (RXN-18124)
   no enzyme is linked to this step in the database
25. S-adenosyl-L-methionine + N-demethylgalanthamine => S-adenosyl-L-homocysteine + galanthamine + H+ (EC 2.1.1; RXN-18125)
   no enzyme is linked to this step in the database
26. L-tyrosine + H+ => tyramine + CO2 (EC 4.1.1.28, 4.1.1.25; TYROSINE-DECARBOXYLASE-RXN)
   enzyme: tyrosine decarboxylase [Rhodiola rosea], encoded by TyrDC; evidence: PMID 19487048. Note: A cDNA clone was isolated from Rhodiola rosea tissues and sequenced. The gene encodes a tyrosine decarboxylase. Gene expression analysis was carried out in Rhodiola genotypes of high and low yielding for salidroside. The deduced amino acid sequence showed 43 to 73 % similarities with other known tyrosine decarboxylases. The transcripts were expressed in roots and leaves but significantly higher in roots. The studies indicate that this enzyme is involved in the biosynthesis of salidroside.
   enzyme: tyrosine decarboxylase [Papaver somniferum], encoded by TYDC2; evidence: PMID 7929401, 7766394, 12242361. Note: The cDNA encoding a tyrosine/dopa decarboxylase (TYDC2) has been identified in Papaver somniferum and partially characterized. TYDC2 represents a member of two isoform gene subclasses (compare TYDC1) that differ in more than 25% of the amino acid sequence but express a very similar catalytic activity. The molecular function of dopa decarboxylase has been confirmed by recombinant expression of the enzyme in E. coli. Although the dopa decarboxylase is involved in the restricted biosynthesis of isoquinoline alkaloids for certain plant families (see also secologanin and strictosidine biosynthesis) TYDC activities are widely found across the plant kingdom (Facchini et al. 1995 - 7766394). The TYDC2 gene was mostly expressed in stems of Papaver somniferum in contrast to TYDC1 being expressed in roots. TYDC2 accepted both tyrosine and dopa and converted them with equal efficiency to tyramine and dopamine, respectively. However, TYDC2 showed a somewhat lower specific activity than TYDC1 resulting in a lower accumulation of both products when expressed in bacterial cultures.
   enzyme: tyrosine decarboxylase [Rhodiola sachalinensis], encoded by TyrDC
   enzyme: tyrosine decarboxylase [Arabidopsis thaliana], encoded by TYRDC1 (AT4G28680); located in cytoplasm
   enzyme: tyrosine decarboxylase [Papaver somniferum], encoded by TYDC1. Note: Tyrosine/dopa decarboxylase (TYDC) is encoded by a family of 10-15 genes in Opium poppy. Although the genes are differentially expressed in tissue and temporal manners, the catalytic activities of the different isoforms are similar. TYDC1, TYDC2 and TYDC5 expressed in E.coli have specific enzymatic activities towards dopa and tyrosine, whereas tryptophan and phenylalanine are not accepted. In poppy plants, the highest transcripts level and enzyme activities are in mature roots.

Genes (10): REF8, 4CL2, 4CL1, CNL, N4OMT1, CYP96T1, TyrDC, TYDC2, TYRDC1, TYDC1
